Organism: Homo sapiens

Receptors in cell-cell communication lists:
ATXN10 (Ataxin-10): listed by Cellinker (via LIANA)

Ligand: HTR6
Protein name: 5-hydroxytryptamine receptor 6